A KEGG ortholog group

[Reactions catalysed]
* Retinoate + [Reduced NADPH---hemoprotein reductase] + Oxygen <=> all-trans-18-Hydroxyretinoic acid + [Oxidized NADPH---hemoprotein reductase] + H2O (R08390)
* Retinoate + NADPH + H+ + Oxygen <=> all-trans-5,6-Epoxyretinoic acid + NADP+ + H2O (R08391)
* Retinoate + [Reduced NADPH---hemoprotein reductase] + Oxygen <=> all-trans-4-Hydroxyretinoic acid + [Oxidized NADPH---hemoprotein reductase] + H2O (R08392)

[Pathways]
* Retinol metabolism (map00830)
* Metabolic pathways (map01100)

[Functional classification]
* KEGG Orthology (KO) > Brite Hierarchies > Protein families: metabolism > Cytochrome P450
* Enzymes > 1. Oxidoreductases > 1.14  Acting on paired donors, with incorporation or reduction of molecular oxygen > 1.14.14  With reduced flavin or flavoprotein as one donor, and incorporation of one atom of oxygen into the other donor > 1.14.14.1  unspecific monooxygenase
* Cytochrome P450 > Cytochrome P450, animal type > CYP2 family

The ortholog described above: cytochrome P450 family 2 subfamily A
KEGG ortholog K07411
Symbol: CYP2A
EC: 1.14.14.1

[Genes in model organisms]
* Homo sapiens (human): CYP2A6, CYP2A7, CYP2A13
* Mus musculus (house mouse): Cyp2a12, Cyp2a4, Cyp2a5, Cyp2a22
* Rattus norvegicus (rat): Cyp2a3, Cyp2a1, Cyp2a2

[References]
* Nagata K et al. Rat testosterone 7 alpha-hydroxylase. Isolation, sequence, and expression of cDNA and its developmental regulation and induction by 3-methylcholanthrene. J Biol Chem 262:2787-93 (1987) PMID:3818621 [CYP2A1]
* Matsunaga T et al. Gene conversion and differential regulation in the rat P-450 IIA gene subfamily. Purification, catalytic activity, cDNA and deduced amino acid sequence, and regulation of an adult male-specific hepatic testosterone 15 alpha-hydroxylase. J Biol Chem 263:17995-8002 (1988) PMID:3192524 [CYP2A2]
* Kimura S et al. Identification of a novel P450 expressed in rat lung: cDNA cloning and sequence, chromosome mapping, and induction by 3-methylcholanthrene. Biochemistry 28:3798-803 (1989) PMID:2751996 [CYP2A3]
* Lindberg R et al. The structure and characterization of type I P-450(15) alpha gene as major steroid 15 alpha-hydroxylase and its comparison with type II P-450(15) alpha gene. J Biol Chem 264:6465-71 (1989) PMID:2703500 [CYP2A4]
* Lai TS and Chiang JY. Cloning and characterization of two major 3-methylcholanthrene inducible hamster liver cytochrome P450s. Arch Biochem Biophys 283:429-39 (1990) PMID:2275554 [CYP2A8]
* Kurose K et al. Cloning and characterization of Syrian hamster testosterone 7 alpha-hydroxylase, CYP2A9. Arch Biochem Biophys 351:60-5 (1998) PMID:9500848 [CYP2A9]
* Peng HM et al. Isolation and heterologous expression of cloned cDNAs for two rabbit nasal microsomal proteins, CYP2A10 and CYP2A11, that are related to nasal microsomal cytochrome P450 form a. J Biol Chem 268:17253-60 (1993) PMID:8349611 [CYP2A10 CYP2A11]
* Tohkin M et al. Molecular cloning, heterologous expression, and characterization of a novel member of CYP2A in the Syrian hamster. Biochim Biophys Acta 1446:438-42 (1999) PMID:10524222 [CYP2A16]
